C37-phenolcarboxyphthiodiolenone-PpsAE (cpd36903) in ModelSEED biochemistry

formula C51H86N3O13PR2S, charge 0; SMILES *[NH2+][C@@H](COP(=O)([O-])OCC(C)(C)[C@@H](O)C(=O)NCCC(=O)NCCSC(=O)C(C)C(=O)/C(C)=C/CCC[C@@H](O)C[C@H](O)CCCCCCCCCCCCCCCCCCc1ccc(O)cc1)C(*)=O

Synonyms: O-(S-C37-(phenol)carboxyphthiodiolenoneylpantetheine-4'-phosphoryl)-L-serine residue; a C37-phenolcarboxyphthiodiolenone-[(phenol)carboxyphthiodiolenone synthase]

MetaCyc C37-phenolcarboxyphthiodiolenone-PpsAE; ChEBI 142260

Formed in:
- 5 NADPH + 10 H+ + 3 Malonyl-CoA + 19-4-hydroxyphenyl-nonadecanoyl-PpsAE <=> 2 H2O + 5 NADP + 5 CoA + 5 CO2 + C37-phenolcarboxyphthiodiolenone-PpsAE (rxn43263, EC 2.3.1.cs)
Consumed in:
- H2O + C37-phenolcarboxyphthiodiolenone-PpsAE <=> H+ + ACP + (4E,9R,11R)-9,11-dihydroxy-29-(4-hydroxyphenyl)-2,4-dimethyl-3-oxononacos-4-enoate (rxn48428)